Reaction: all-trans-neurosporene + oxidized plastoquinone + 2 H2O = reduced plastoquinone + zeta-Carotene + O2
Not balanced or not checked.
Compounds:
- all-trans-neurosporene (MNXM1370532; chebi:16833), C40H58, charge 0, SMILES CC(C)=CCC/C(C)=C/C=C/C(C)=C/C=C/C(C)=C/C=C/C=C(C)/C=C/C=C(\C)CC/C=C(\C)CCC=C(C)C
- oxidized plastoquinone (MNXM588579; seedM:cpd30517)
- H2O (WATER; mnx:WATER), H2O, charge 0, SMILES [H]O[H]
- reduced plastoquinone (MNXM681088; seedM:cpd30519)
- zeta-Carotene (MNXM726186; seedM:cpd29834)
- O2 (MNXM735438; chebi:15379), O2, charge 0, SMILES O=O

The same reaction in each source database:
- ModelSEED: O2 + zeta-Carotene + reduced plastoquinone = 2 H2O + Neurosporene + oxidized plastoquinone

Names: zeta-carotene desaturase; R_ZDS

Source identifiers: ModelSEED rxn34655
MetaNetX MNXR180679
